EC 1.14.11.69: [histone H3]-trimethyl-L-lysine36 demethylase (BRENDA) (part 4 of 4)

Variants (continued):
- S288A (mutations of the residues comprising the methylammonium-binding pocket abrogate demethylation by JMJD2A, with the exception of an S288A substitution, which augments activity, particularly toward H3K9me2); Homo sapiens [Couture 2007]
- S288N (site-directed mutagenesis, the mutation in the catalytic domain abrogates enzyme activity); Gallus gallus [Strobl-Mazzulla 2010]
- T289B (site-directed mutagenesis, the mutation in the catalytic domain abrogates enzyme activity); Gallus gallus [Strobl-Mazzulla 2010]
- V423A (site-directed mutagenesis, the point mutation at the central valine of PxVxL motif disrupts the interaction between dKDM4A and HP1a in vitro); Drosophila melanogaster [Lin 2012]
- Y175F (site-directed mutagenesis, the mutant shows about 90%reduced activity with H3K9me3 compared to wild-type, and no activity with H3K36me3); Homo sapiens [Couture 2007]
- Y177F (site-directed mutagenesis, the mutant shows about 90%reduced activity with H3K9me3 compared to wild-type, and no activity with H3K36me3); Homo sapiens [Couture 2007]

Subunits:
- histone demethylase familiy enzymes domain structure comparisons, overview; Drosophila melanogaster [Lorbeck 2009]
- the structure of c-Rph1 is composed of a JmjN, Jumonji N, domain, a long beta-hairpin, a mixed structural motif and a JmjC domain; Saccharomyces cerevisiae [Chang 2010]

pH optimum:
- 7.3 (assay at); Homo sapiens [Couture 2007]
- 7.5 (assay at); Saccharomyces cerevisiae, Homo sapiens [Chang 2010, Hancock 2017, Morera 2016]
- 8 (assay at); Saccharomyces cerevisiae, Homo sapiens [Liang 2011a, Li 2009]

Temperature optimum:
- 30 °C (assay at); Saccharomyces cerevisiae [Chang 2010, Liang 2011a]
- 37 °C (assay at); Homo sapiens [Hancock 2017, Morera 2016, Li 2009, Couture 2007]

Stability:
- the JmjN domain is important in maintaining protein stability and the repressive effect of Rph1; Saccharomyces cerevisiae [Liang 2011a]

Crystal structure:
- catalytic core of Rph1, hanging drop vapour diffusion method, X-ray diffraction structure determination and analysis at 2.5 A resolution; Saccharomyces cerevisiae [Chang 2010]
- crystal structure determinations of JMJD2A in complex with histone H3 peptides bearing different methylated forms of K9 and K36; Homo sapiens [Marmorstein 2009]
- purified JMJD2A catalytic domain in complex with H3K9me3, H3K36me2 and H3K36me3 peptides, vapor diffusion method, from 0.2 M sodium/potassium phosphate, pH 6.5, and 20% w/v PEG 3350, at 4°C, and by microseeding from 12% w/v PEG monomethyl ether 5000 and 0.1 M HEPES, pH 7.0, X-ray diffraction structure determination and analysis at 2.05-2.30 A resolution; Homo sapiens [Couture 2007]
- purified recombinant enzyme in complex with inhibitor, sitting drop vapor diffusion method, mixing of 7 mg/ml protein and 2 mM N-oxalylglycine with well solution, containing 25% v/v PEG 3350, 0.2 M sodium nitrate, 0.1 M bis-tris propane, pH 6.5, 5% v/v ethylene glycol, 0.01 M NiCl2, in a 2:1 ratio, 4°C, X-ray diffraction structure determination and analysis at 2.55 A resolution; Homo sapiens [Hillringhaus 2011]
- purified recombinant enzyme in complex with substrate peptides, by vapour diffusion at 4°C from 0.1 M citrate, pH 5.5, 20% PEG 3350 and 4 mM NiCl2, X-ray diffraction structure determination and analysis at 2.1 A resolution; Homo sapiens [Ng 2007]
- purified recombinant JMJD2A catalytic core complexed with methylated H3K36 peptide substrates (trimethylated H3K36 peptide (H3K36me3) or a monomethylated H3K36 peptide (H3K36me)) in the presence of Fe(II) and N-oxalylglycine, vapor diffusion method at 4°C against a solution containing 200 mM MgCl2, 100 mM Tris, pH 8.5, and 13-15% PEG 5000, X-ray diffraction structure determination and analysis at 2.0 A resolution; Homo sapiens [Chen 2007]
- structures of the JMJD2A catalytic domain in complex with H3K9me3, H3K36me2 and H3K36me3 peptides. The histone substrates are recognized through a network of backbone hydrogen bonds and hydrophobic interactions that deposit the trimethyllysine into the active site. The trimethylated epsilon-ammonium cation is coordinated within a methylammonium-binding pocket through carbonoxygen hydrogen bonds that position one of the theta-methyl groups adjacent to the Fe(II) center for hydroxylation and demethylation; Homo sapiens [Couture 2007]

Cloning:
- characterization of dKDM4A alleles, and the dKDM4A genomic locus, the dKDM4A locus contains four exons, overview. Quantitative RT-PCR of dKDM4A expression analysis of wild-type and mutant enzymes in larvae; Drosophila melanogaster [Crona 2013]
- expression of wild-type and mutant dKDM4A in Spodoptera frugiperda Sf21 cells using baculovirus transfection; Drosophila melanogaster [Lin 2008a]
- expresssion in NIH3T3 and HEK293T cells; Homo sapiens [Klose 2006]
- gene CG15835 or Kdm4A, sequence comparisons, recombinant overexpression of FLAG-tagged wild-type and mutant enzymes in S2 cells; Drosophila melanogaster [Lloret-Llinares 2008]
- gene CG33182, sequence comparisons, recombinant overexpression of FLAG-tagged enzyme in S2 cells; Drosophila melanogaster [Lloret-Llinares 2008]
- gene dkdm4a, expression of FLAG-tagged wild-type and V423A mutant enzymes; Drosophila melanogaster [Lin 2012]
- gene KDM4A, DNA and amino acid sequence determination and analysis, quantitative PCR expression analysis and sequence comparisons; Drosophila melanogaster [Lorbeck 2009]
- gene KDM4A, phylogenetic analysis, recombinant expression of N-terminally His-tagged KDM4A catalytic domain in Escherichia coli; Homo sapiens [Hillringhaus 2011]
- gene KDM4A, real-time RT-PCR enzyme expression analysis; Homo sapiens [An 2017]
- gene KDM4A, recombinant expression of EGFP-tagged full-length and truncated enzymes versions in U2-O2 cells; Homo sapiens [Kupershmit 2014]
- gene KDM4A, recombinant expression of FLAG-tagged JMJD2A in Spodoptera frugiperda Sf9 cells; Homo sapiens [Li 2009]
- gene KDM4A, recombinant expression of GFP-tagged enzyme-deficient mutant and of point mutants in fibroblasts, overexpression of JmjD2A under the control beta-actin promoter in chicken fibroblasts specifically depletes H3K9me3 and H3K36me3; Gallus gallus [Strobl-Mazzulla 2010]
- gene KDM4A, recombinant expression of His-tagged enzyme in Escherichia coli strain Rosetta 2 (DE3); Homo sapiens [Couture 2007]
- gene KDM4A, recombinant expression of His-tagged KDM4A residues 1-359 in Escherichia coli strain BL21 Codon-Plus-Ril from plasmid pNIC28-Bsa4; Homo sapiens [Morera 2016]
- gene KDM4A, recombinant expression of N-terminally His-tagged enzyme in Escherichia coli; Homo sapiens [Ng 2007]
- gene KDM4A, recombinant overexpression in U2O2 cells, recombinant expression of N-terminally FLAG-tagged KDM4A or KDM4A mutant H188A in HeLa cells, recombinant expression of N-terminally His6-tagged truncated KDM4A1-359 in Escherichia coli strain BL21(DE3); Homo sapiens [Hancock 2017]
- gene KDM4A, transient recombinant overexpression in RPE cells; Homo sapiens [Black 2013]
- gene KDM4A/Jmjd2a, the loci encoding Jmjd2a and Jmjd2c are both located on chromosome 4 about 40 MB apart and are thus expected to co-segregate with a frequency related to the rate of meiotic recombination; Mus musculus [Pedersen 2016]
- gene KDM4B or Jmjd2b, real-time quantitative PCR expression analysis; Homo sapiens [Li 2011]
- gene KDM4B, phylogenetic analysis, recombinant expression of N-terminally His-tagged KDM4B catalytic domain in Escherichia coli; Homo sapiens [Hillringhaus 2011]
- gene KDM4B, recombinant isozyme expression in U2OS-TetON stable cell line that conditionally expresses the fusion protein EGFP-KDM4B; Homo sapiens [Kupershmit 2014]
- gene KDM4C, phylogenetic analysis, recombinant expression of N-terminally His-tagged KDM4C catalytic domain in Escherichia coli; Homo sapiens [Hillringhaus 2011]
- gene KDM4C, recombinant isozyme expression in U2OS-TetON stable cell line that conditionally expresses the fusion protein EGFP-KDM4C, recombinant expression of EGFP-tagged full-length and truncated, and mutant enzymes versions; Homo sapiens [Kupershmit 2014]
- gene KDM4C/Jmjd2c, the loci encoding Jmjd2a and Jmjd2c are both located on chromosome 4 about 40 MB apart and are thus expected to co-segregate with a frequency related to the rate of meiotic recombination; Mus musculus [Pedersen 2016]
- gene kdmA or AN1060, phylogenetic analysis; Aspergillus nidulans [Gacek-Matthews 2015]
- gene rph1; Saccharomyces cerevisiae [Liang 2011a]

Purification:
- recombinant His-tagged enzyme from Escherichia coli strain Rosetta 2 (DE3) by nickel affinity chromatography and gel filtration; Homo sapiens [Couture 2007]
- recombinant His-tagged KDM4A residues 1-359 from Escherichia coli strain BL21 Codon-Plus-Ril by nickel affinity chromatography to over 90% purity; Homo sapiens [Morera 2016]
- recombinant N-terminally His-tagged enzyme from Escherichia coli by nickel affinity chromatography, gel filtration, and anion exchange chromatography; Homo sapiens [Ng 2007]
- recombinant N-terminally His-tagged KDM4A catalytic domain from Escherichia coli; Homo sapiens [Hillringhaus 2011]
- recombinant N-terminally His6-tagged truncated KDM4A1-359 from Escherichia coli strain BL21(DE3) by nickel affinity chromatography; Homo sapiens [Hancock 2017]

Application:
- analysis (KDM4A possesses the potential to act as an oxygen sensor in the context of chromatin modifications, with possible implications for epigenetic regulation in hypoxic disease states); Homo sapiens [Hancock 2017]
- medicine (JMJD2A displays higher expression in glioma tissues than that in normal brain tissues and lower levels of H3K9me3/H3K36me3are found in glioma tissues); Homo sapiens [Li 2020]
- medicine (JMJD2A responds to neuropathic pain and participates in the maintenance of neuropathic pain. The mRNA and protein levels of Jmjd2a are significantly increased in the neurons of mouse undergoing neuropathic pain. Jmjd2a responds to 5-hydroxytryptamine and promotes the expression of the brain-derived neurotrophic factor (Bdnf), a protein critically involved in neuropathic pain. JMJD2A binds to the promoter of Bdnf and demethylates H3K9me3 and H3K36me3 at the Bdnf promoter to promote the expression of Bdnf. JMJD2A promotes the expression of Bdnf during neuropathic pain and neuron-specific knockout of Jmjd2a blocks the hypersensitivity of mice undergoing chronic neuropathic pain); Mus musculus [Zhou 2017]
- medicine (KDM4A expression is upregulated in phosphatase and tensin homolog knockout mouse prostate tissue. Depletion of KDM4A in prostate cancer cells inhibits their proliferation and survival in vivo and vitro. Upregulation of KDM4A expression with high USP1 expression is observed in most prostate tumors and inhibition of USP1 promotes prostate cancer cells response to therapeutic agent enzalutamide); Mus musculus [Cui 2020]
- medicine (KDM4A is both amplified and deleted across many disparate cancer types, and KDM4A expression correlates with copy number in these samples. 46% of ovarian cancer cells display KDM4A amplification, which correlates with expression); Homo sapiens [Black 2013]
- medicine (fisetin induces DNA damage via critical transcription factor RFXAP/KDM4A-dependent histone H3K36 demethylation, thus causing inhibition of proliferation in pancreatic adenocarcinoma (PDAC). Fisetin inhibits cell proliferation and induces DNA damage and S-phase arrest in PDAC. Expression of RFXAP and other DNA-damage response genes is upregulated by fisetin. RFXAP expression is relatively low in PDAC and correlates with tumor stage and poor prognosis. Fisetin enhances the effect of chemotherapy on pancreatic cancer cells); Homo sapiens [Ding 2020]
- medicine (histone H3.3 G34R substitution mutation, found in paediatric gliomas, causes widespread changes in H3K9me3 and H3K36me3 level by interfering with the KDM4 family of K9/K36 demethylases. Expression of a targeted single-copy of H3.3 G34R at endogenous levels induces chromatin alterations that are comparable to a KDM4 A/B/C triple-knockout. H3.3 G34R preferentially binds KDM4 while simultaneously inhibiting its enzymatic activity); Mus musculus [Voon 2018]

Names used:
- see also EC 1.14.11.66; Homo sapiens, Mus musculus, Aspergillus nidulans, Gallus gallus, Drosophila melanogaster [Hancock 2017, Morera 2016, Pedersen 2016, Gacek-Matthews 2015, Kupershmit 2014, An 2017, Marmorstein 2009, Li 2009, Black 2013, Strobl-Mazzulla 2010, Hillringhaus 2011, Couture 2007, Ng 2007, Lloret-Llinares 2008, Chen 2007]
- see also for EC 1.14.11.66; Homo sapiens [Li 2011]
- AN1060; Aspergillus nidulans [Gacek-Matthews 2015]
- CG15835; Drosophila melanogaster [Lorbeck 2009, Lloret-Llinares 2008]
- CG33182; Drosophila melanogaster [Lloret-Llinares 2008]
- dKDM4A; Drosophila melanogaster [Wallrath 2008]
- Dmel\Kdm4A; Drosophila melanogaster [Lorbeck 2009]
- DNA damage-responsive transcriptional repressor; Saccharomyces cerevisiae [Kim 2007b]
- H3K36 demethylase; Drosophila melanogaster [Lin 2012]
- H3K36 histone demethylase; Drosophila melanogaster [Wallrath 2008]
- H3K9/36me3 lysine demethylase; Homo sapiens [Black 2013]
- histone demethylase JmjD2A; Homo sapiens [Ng 2007]
- histone H3 demethylase; Homo sapiens [An 2017]
- histone H3K36 demethylase; Saccharomyces cerevisiae [Liang 2011a]
- histone H3K9/H3K36 trimethyldemethylase; Homo sapiens [Li 2009]
- histone lysine demethylase; Homo sapiens [Marmorstein 2009]
- JHDM3A; Homo sapiens [Klose 2006]
- JHDM3B; Mus musculus [Wei 2017]
- JmjC demethylase; Saccharomyces cerevisiae [Ryu 2014]
- JmjC histone lysine demethylase; Homo sapiens [Hancock 2017]
- JmjC protein; Drosophila melanogaster [Crona 2013]
- JMJD-2; Caenorhabditis elegans [Whetstine 2006]
- JMJD2A; Homo sapiens, Mus musculus, Gallus gallus [Hancock 2017, Morera 2016, Pedersen 2016, An 2017, Marmorstein 2009, Li 2009, Whetstine 2006, Strobl-Mazzulla 2010, Hillringhaus 2011, Couture 2007, Ng 2007, Chen 2007, Li 2020, Zhou 2017]
- JMJD2A demethylase; Homo sapiens [Li 2009]
- JMJD2B; Mus musculus, Homo sapiens [Pedersen 2016, Li 2011, Hillringhaus 2011]
- JMJD2C; Mus musculus, Homo sapiens [Pedersen 2016, Hillringhaus 2011]
- jumonji domain containing 2A; Homo sapiens [Ng 2007]
- JumonjiC-domain-containing histone demethylase; Homo sapiens [Morera 2016]
- JumonjiD2A; Gallus gallus [Strobl-Mazzulla 2010]
- KDM; Aspergillus nidulans [Gacek-Matthews 2015]
- KDM4; Drosophila melanogaster, Caenorhabditis elegans, Saccharomyces cerevisiae [Crona 2013, Whetstine 2006, Liang 2011b]
- KDM4A; Drosophila melanogaster, Homo sapiens, Mus musculus, Gallus gallus [Lin 2012, Hancock 2017, Morera 2016, Pedersen 2016, Kupershmit 2014, An 2017, Marmorstein 2009, Li 2009, Whetstine 2006, Strobl-Mazzulla 2010, Lorbeck 2009, Hillringhaus 2011, Tan 2011, Couture 2007, Ng 2007, Lloret-Llinares 2008, Chen 2007, Li 2020, Cui 2020, Ding 2020, Zhou 2017]
- KDM4A demethylase; Drosophila melanogaster [Lin 2008a, Crona 2013, Lin 2012]
- KDM4A lysine demethylase; Homo sapiens [Black 2013]
- KDM4A,; Drosophila melanogaster [Lin 2008b]
- KDM4A/JMJD2A; Homo sapiens [Black 2013]
- KDM4B; Mus musculus, Homo sapiens, Drosophila melanogaster [Pedersen 2016, Kupershmit 2014, Li 2011, Hillringhaus 2011, Lloret-Llinares 2008, Wei 2017, Agger 2019]
- Kdm4c; Mus musculus, Homo sapiens [Pedersen 2016, Kupershmit 2014, Hillringhaus 2011]
- KdmA; Aspergillus nidulans [Gacek-Matthews 2015]
- LD33386; Drosophila melanogaster [Lloret-Llinares 2008]
- lysine trimethyl-specific JmjC histone demethylase; Homo sapiens [Li 2009]
- lysine-specific demethylase 4A; Homo sapiens, Caenorhabditis elegans [Whetstine 2006]
- lysine-specific demethylase 4A (UniProt); Drosophila melanogaster [Lorbeck 2009]
- Rph1; Saccharomyces cerevisiae [Kim 2007a, Chang 2010, Ryu 2014, Kim 2007b, Liang 2013, Liang 2011b]
- Rph1/KDM4; Saccharomyces cerevisiae [Liang 2011a]
- trimethyllysine-specific histone demethylase; Homo sapiens [Couture 2007]
- trimethyllysine-specific JmjC HDM; Homo sapiens [Marmorstein 2009]

References:
[Kim 2007a] Kim, T.; Buratowski, S. Two Saccharomyces cerevisiae JmjC domain proteins demethylate histone H3 Lys36 in transcribed regions to promote elongation (2007), J. Biol. Chem., 282, 20827-20835.
[Wallrath 2008] Wallrath, L.; Elgin, S. Stimulating conversations between HP1a and histone demethylase dKDM4A (2008), Mol. Cell, 32, 601-602.
[Lin 2008a] Lin, C.H.; Li, B.; Swanson, S.; Zhang, Y.; Florens, L.; Washburn, M.P.; Abmayr, S.M.; Workman, J.L. Heterochromatin protein 1a stimulates histone H3 lysine 36 demethylation by the Drosophila KDM4A demethylase (2008), Mol. Cell, 32, 696-706.
[Chang 2010] Chang, Y.; Wu, J.; Tong, X.J.; Zhou, J.Q.; Ding, J. Crystal structure of the catalytic core of Saccharomyces cerevesiae histone demethylase Rph1: insights into the substrate specificity and catalytic mechanism (2010), Biochem. J., 433, 295-302.
[Crona 2013] Crona, F.; Dahlberg, O.; Lundberg, L.E.; Larsson, J.; Mannervik, M. Gene regulation by the lysine demethylase KDM4A in Drosophila (2013), Dev. Biol., 373, 453-463.
[Liang 2011a] Liang, C.Y.; Hsu, P.H.; Chou, D.F.; Pan, C.Y.; Wang, L.C.; Huang, W.C.; Tsai, M.D.; Lo, W.S. The histone H3K36 demethylase Rph1/KDM4 regulates the expression of the photoreactivation gene PHR1 (2011), Nucleic Acids Res., 39, 4151-4165.
[Lin 2012] Lin, C.H.; Paulson, A.; Abmayr, S.M.; Workman, J.L. HP1a targets the Drosophila KDM4A demethylase to a subset of heterochromatic genes to regulate H3K36me3 levels (2012), PLoS ONE, 7, e39758.
[Hancock 2017] Hancock, R.L.; Masson, N.; Dunne, K.; Flashman, E.; Kawamura, A. The activity of JmjC histone lysine demethylase KDM4A is highly sensitive to oxygen concentrations (2017), ACS Chem. Biol., 12, 1011-1019 .
[Ryu 2014] Ryu, H.; Ahn, S. Yeast histone H3 lysine 4 demethylase Jhd2 regulates mitotic ribosomal DNA condensation (2014), BMC Biol., 12, 75 .
[Morera 2016] Morera, L.; Roatsch, M.; Fuerst, M.C.; Hoffmann, I.; Senger, J.; Hau, M.; Franz, H.; Schuele, R.; Heinrich, M.R.; Jung, M. 4-biphenylalanine- and 3-phenyltyrosine-derived hydroxamic acids as inhibitors of the JumonjiC-domain-containing histone demethylase KDM4A (2016), ChemMedChem, 11, 2063-2083 .
[Pedersen 2016] Pedersen, M.T.; Kooistra, S.M.; Radzisheuskaya, A.; Laugesen, A.; Johansen, J.V.; Hayward, D.G.; Nilsson, J.; Agger, K.; Helin, K. Continual removal of H3K9 promoter methylation by Jmjd2 demethylases is vital for ESC self-renewal and early development (2016), EMBO J., 35, 1550-1564 .
[Gacek-Matthews 2015] Gacek-Matthews, A.; Noble, L.M.; Gruber, C.; Berger, H.; Sulyok, M.; Marcos, A.T.; Strauss, J.; Andrianopoulos, A. KdmA, a histone H3 demethylase with bipartite function, differentially regulates primary and secondary metabolism in Aspergillus nidulans (2015), Mol. Microbiol., 96, 839-860 .
[Kupershmit 2014] Kupershmit, I.; Khoury-Haddad, H.; Awwad, S.W.; Guttmann-Raviv, N.; Ayoub, N. KDM4C (GASC1) lysine demethylase is associated with mitotic chromatin and regulates chromosome segregation during mitosis (2014), Nucleic Acids Res., 42, 6168-6182 .
[An 2017] An, J.; Xu, J.; Li, J.; Jia, S.; Li, X.; Lu, Y.; Yang, Y.; Lin, Z.; Xin, X.; Wu, M.; Zheng, Q.; Pu, H.; Gui, X.; Li, T.; Lu, D. HistoneH3 demethylase JMJD2A promotes growth of liver cancer cells through up-regulating miR372 (2017), Oncotarget, 8, 49093-49109 .
[Li 2011] Li, W.; Zhao, L.; Zang, W.; Liu, Z.; Chen, L.; Liu, T.; Xu, D.; Jia, J. Histone demethylase JMJD2B is required for tumor cell proliferation and survival and is overexpressed in gastric cancer (2011), Biochem. Biophys. Res. Commun., 416, 372-378 .
[Marmorstein 2009] Marmorstein, R.; Trievel, R.C. Histone modifying enzymes structures, mechanisms, and specificities (2009), Biochim. Biophys. Acta, 1789, 58-68 .
[Li 2009] Li, Q.; Ke, Q.; Costa, M. Alterations of histone modifications by cobalt compounds (2009), Carcinogenesis, 30, 1243-1251 .
[Whetstine 2006] Whetstine, J.R.; Nottke, A.; Lan, F.; Huarte, M.; Smolikov, S.; Chen, Z.; Spooner, E.; Li, E.; Zhang, G.; Colaiacovo, M.; Shi, Y. Reversal of histone lysine trimethylation by the JMJD2 family of histone demethylases (2006), Cell, 125, 467-481 .
[Black 2013] Black, J.C.; Manning, A.L.; Van Rechem, C.; Kim, J.; Ladd, B.; Cho, J.; Pineda, C.M.; Murphy, N.; Daniels, D.L.; Montagna, C.; Lewis, P.W.; Glass, K.; Allis, C.D.; Dyson, N.J.; Getz, G.; Whetstine, J.R. KDM4A lysine demethylase induces site-specific copy gain and rereplication of regions amplified in tumors (2013), Cell, 154, 541-555 .
[Strobl-Mazzulla 2010] Strobl-Mazzulla, P.H.; Sauka-Spengler, T.; Bronner-Fraser, M. Histone demethylase JmjD2A regulates neural crest specification (2010), Dev. Cell, 19, 460-468 .
[Lorbeck 2009] Lorbeck, M.T.; Singh, N.; Zervos, A.; Dhatta, M.; Lapchenko, M.; Yang, C.; Elefant, F. The histone demethylase Dmel\Kdm4A controls genes required for life span and male-specific sex determination in Drosophila (2009), Gene, 450, 8-17 .
[Kim 2007b] Kim, T.; Buratowski, S. Two Saccharomyces cerevisiae JmjC domain proteins demethylate histone H3 Lys36 in transcribed regions to promote elongation (2007), J. Biol. Chem., 282, 20827-20835 .
[Hillringhaus 2011] Hillringhaus, L.; Yue, W.W.; Rose, N.R.; Ng, S.S.; Gileadi, C.; Loenarz, C.; Bello, S.H.; Bray, J.E.; Schofield, C.J.; Oppermann, U. Structural and evolutionary basis for the dual substrate selectivity of human KDM4 histone demethylase family (2011), J. Biol. Chem., 286, 41616-41625 .
[Liang 2013] Liang, C.Y.; Wang, L.C.; Lo, W.S. Dissociation of the H3K36 demethylase Rph1 from chromatin mediates derepression of environmental stress-response genes under genotoxic stress in Saccharomyces cerevisiae (2013), Mol. Biol. Cell, 24, 3251-3262 .
[Lin 2008b] Lin, C.H.; Li, B.; Swanson, S.; Zhang, Y.; Florens, L.; Washburn, M.P.; Abmayr, S.M.; Workman, J.L. Heterochromatin protein 1a stimulates histone H3 lysine 36 demethylation by the Drosophila KDM4A demethylase (2008), Mol. Cell, 32, 696-706 .
[Tan 2011] Tan, M.K.; Lim, H.J.; Harper, J.W. SCF(FBXO22) regulates histone H3 lysine 9 and 36 methylation levels by targeting histone demethylase KDM4A for ubiquitin-mediated proteasomal degradation (2011), Mol. Cell. Biol., 31, 3687-3699 .
[Couture 2007] Couture, J.; Collazo, E.; Ortiz-Tello, P.A.; Brunzelle, J.S.; Trievel, R.C. Specificity and mechanism of JMJD2A, a trimethyllysine-specific histone demethylase (2007), Nat. Struct. Mol. Biol., 14, 689-695 .
[Klose 2006] Klose, R.J.; Yamane, K.; Bae, Y.; Zhang, D.; Erdjument-Bromage, H.; Tempst, P.; Wong, J.; Zhang, Y. The transcriptional repressor JHDM3A demethylates trimethyl histone H3 lysine 9 and lysine 36 (2006), Nature, 442, 312-316 .
[Ng 2007] Ng, S.S.; Kavanagh, K.L.; McDonough, M.A.; Butler, D.; Pilka, E.S.; Lienard, B.M.; Bray, J.E.; Savitsky, P.; Gileadi, O.; von Delft, F.; Rose, N.R.; Offer, J.; Scheinost, J.C.; Borowski, T.; Sundstrom, M.; Schofield, C.J.; Oppermann, U. Crystal structures of histone demethylase JMJD2A reveal basis for substrate specificity (2007), Nature, 448, 87-91 .
[Lloret-Llinares 2008] Lloret-Llinares, M.; Carre, C.; Vaquero, A.; de Olano, N.; Azorin, F. Characterization of Drosophila melanogaster JmjC+N histone demethylases (2008), Nucleic Acids Res., 36, 2852-2863 .
[Liang 2011b] Liang, C.; Hsu, P.; Chou, D.; Pan, C.; Wang, L.; Huang, W.; Tsai, M.; Lo, W. The histone H3K36 demethylase Rph1/KDM4 regulates the expression of the photoreactivation gene PHR1 (2011), Nucleic Acids Res., 39, 4151-4165 .
[Chen 2007] Chen, Z.; Zang, J.; Kappler, J.; Hong, X.; Crawford, F.; Wang, Q.; Lan, F.; Jiang, C.; Whetstine, J.; Dai, S.; Hansen, K.; Shi, Y.; Zhang, G. Structural basis of the recognition of a methylated histone tail by JMJD2A (2007), Proc. Natl. Acad. Sci. USA, 104, 10818-10823 .
[Wei 2017] Wei, J.; Antony, J.; Meng, F.; MacLean, P.; Rhind, R.; Laible, G.; Oback, B. KDM4B-mediated reduction of H3K9me3 and H3K36me3 levels improves somatic cell reprogramming into pluripotency (2017), Sci. Rep., 7, 7514 .
[Agger 2019] Agger, K.; Nishimura, K.; Miyagi, S.; Messling, J.E.; Rasmussen, K.D.; Helin, K. The KDM4/JMJD2 histone demethylases are required for hematopoietic stem cell maintenance (2019), Blood, 134, 1154-1158 .
[Li 2020] Li, M.; Cheng, J.; Ma, Y.; Guo, H.; Shu, H.; Huang, H.; Kuang, Y.; Yang, T. The histone demethylase JMJD2A promotes glioma cell growth via targeting Akt-mTOR signaling (2020), Cancer Cell Int., 20, 101 .
[Cui 2020] Cui, S.Z.; Lei, Z.Y.; Guan, T.P.; Fan, L.L.; Li, Y.Q.; Geng, X.Y.; Fu, D.X.; Jiang, H.W.; Xu, S.H. Targeting USP1-dependent KDM4A protein stability as a potential prostate cancer therapy (2020), Cancer Sci., 111, 1567-1581 .
[Ding 2020] Ding, G.; Xu, X.; Li, D.; Chen, Y.; Wang, W.; Ping, D.; Jia, S.; Cao, L. Fisetin inhibits proliferation of pancreatic adenocarcinoma by inducing DNA damage via RFXAP/KDM4A-dependent histone H3K36 demethylation (2020), Cell Death Dis., 11, 893 .
[Zhou 2017] Zhou, J.; Wang, F.; Xu, C.; Zhou, Z.; Zhang, W. The histone demethylase JMJD2A regulates the expression of BDNF and mediates neuropathic pain in mice (2017), Exp. Cell Res., 361, 155-162 .
[Voon 2018] Voon, H.P.J.; Udugama, M.; Lin, W.; Hii, L.; Law, R.H.P.; Steer, D.L.; Das, P.P.; Mann, J.R.; Wong, L.H. Inhibition of a K9/K36 demethylase by an H3.3 point mutation found in paediatric glioblastoma (2018), Nat. Commun., 9, 3142 .